Chlorozotocin
KEGG compound C19170

## Properties
* Formula: C9H16ClN3O7
* Exact mass: 313.0677
* Mol weight: 313.69

## Cross-references
* CAS: 54749-90-5
* PubChem: 124489842
